Mir9-3 (MGI:MGI:3619443)
Organism: Mus musculus
Type: Gene Ontology causal activity model

Annotated activities:
- Mir9-3 acts causally upstream of or within regulation of neuron differentiation [PMID 18842901]
- Mir9-3 acts causally upstream of or within cellular hyperosmotic salinity response [PMID 17028171]
- Mir9-3 acts causally upstream of or within regulation of gene expression [PMID 18842901]
- Mir9-3 acts causally upstream of or within interneuron axon guidance [PMID 25937343]
- Mir9-3 acts causally upstream of or within olfactory bulb interneuron differentiation [PMID 25937343]
- Mir9-3 acts causally upstream of or within long-term synaptic potentiation [PMID 25858512]
- Mir9-3 acts causally upstream of or within cellular response to leukemia inhibitory factor [PMID 20439489]
- Mir9-3 acts causally upstream of or within cellular response to ethanol [PMID 19091803]